RecQ helicase-Topo III complex
Organism: Saccharomyces cerevisiae S288C
Complex Portal accession: CPX-1071
Also called: STR complex; Sgs1-Top3 Complex; Sgs1-Top3-Rmi1 complex; RecQ helicase-Topo3 complex; BTR complex

Required for both the early and late steps of DNA double-strand break (DSB) via dissolution of double Holliday junctions. Early in the repair of a two-ended DSB, the complex contributes to DSB end resection by facilitating the formation of a single-strand 3' overhang on which the homologous recombination (HR) factor Rad51 (P25454) filament assembles. The complex has also been implicated in the unwinding of strand invasion after extension of the invading 3' end by DNA synthesis to promote DSB repair by synthesis-dependent strand annealing, as well as reversal of strand invasion prior to 3' end extension. Through these functions, the complex promotes non-crossover outcomes of HR and regulates HR levels.

Gene Ontology: DNA topoisomerase type I activity (GO:0003917); 3'-5' DNA helicase activity (GO:0043138); double-strand break repair via homologous recombination (GO:0000724); four-way junction helicase activity (GO:0009378); four-way junction DNA binding (GO:0000400); RecQ helicase-Topo III complex (GO:0031422); single-stranded DNA binding (GO:0003697)

Components:
- TOP3 (DNA topoisomerase 3, UniProt P13099)
- SGS1 (ATP-dependent helicase SGS1, UniProt P35187)
- RMI1 (RecQ-mediated genome instability protein 1, UniProt Q02685)

EC: 5.6.2.1, 5.6.2.4
Rhea reactions: RHEA:13065
Evidence: physical interaction evidence used in manual assertion (ECO:0000353); intact:EBI-13946338
References: PMID 20935631